# FERMT3
Type: protein
Organism: Homo sapiens
Identifier: Q86UX7
Protein name: Fermitin family homolog 3

Curated causal relations that act on it:
1. PRKCA (Protein kinase C alpha type) up-regulates the activity of FERMT3 by phosphorylation at Ser484 (LSLQRTGsGGPGNHP).
  Evidence (PMID 25609252; Homo sapiens, HEL cell): PKC-induced phosphorylation events, as we have shown kindlin-3 to be a PKC phosphorylation target (Fig. 6C), are often followed by rapid activation of phosphatases (38).